mammalian high-mannose N-glycan degradation

Organisms with evidence: not recorded in this copy
Source: MetaCyc

Identifier: PWY-8436
Synonyms: HMNG degradation
Pathway class: Glycan Pathways
Expected taxonomic range: Bacteria

Reaction steps:
1. reaction without a stored equation (RXN-23729)
2. reaction without a stored equation (TRANS-RXN-1547)
3. reaction without a stored equation (RXN-23730)
4. reaction without a stored equation (RXN-23731)
5. reaction without a stored equation (RXN-23732)
